EC 2.4.1.224: glucuronosyl-N-acetylglucosaminyl-proteoglycan 4-alpha-N-acetylglucosaminyltransferase

Reaction catalysed:
- 3-O-{[(1->4)-beta-D-GlcA-(1->4)-alpha-D-GlcNAc](n)-(1->4)-beta-D-GlcA-(1->3)-beta-D-Gal-(1->3)-beta-D-Gal-(1->4)-beta-D-Xyl}-L-seryl-[protein] + UDP-N-acetyl-alpha-D-glucosamine = 3-O-{alpha-D-GlcNAc-[(1->4)-beta-D-GlcA-(1->4)-alpha-D-GlcNAc](n)-(1->4)-beta-D-GlcA-(1->3)-beta-D-Gal-(1->3)-beta-D-Gal-(1->4)-beta-D-Xyl}-L-seryl-[protein] + UDP + H(+)
Other names: alpha-N-acetylglucosaminyltransferase II; glucuronyl-N-acetylglucosaminylproteoglycan alpha-1,4-N-acetylglucosaminyltransferase
Comments:
- Involved in the biosynthesis of heparin and heparan sulfate.
- Some forms of the enzyme from human (particularly the enzyme complex encoded by the EXT1 and EXT2 genes) act as bifunctional glycosyltransferases, which also have the EC 2.4.1.225 activity required for the synthesis of the heparan sulfate disaccharide repeats.
- Other human forms of this enzyme (e.g. the product of the EXTL1 gene) have only the 4-alpha-N-acetylglucosaminyltransferase activity.
- In Caenorhabditis elegans, the product of the rib-2 gene displays the activities of this enzyme as well as EC 2.4.1.223.
Class: Transferases (EC 2.-.-.-) > Glycosyltransferases (EC 2.4.-.-) > Hexosyltransferases (EC 2.4.1.-)
Rhea reactions: 3-O-{[(1->4)-beta-D-GlcA-(1->4)-alpha-D-GlcNAc](n)-(1->4)-beta-D-GlcA-(1->3)-beta-D-Gal-(1->3)-beta-D-Gal-(1->4)-beta-D-Xyl}-L-seryl-[protein] + UDP-N-acetyl-alpha-D-glucosamine = 3-O-{alpha-D-GlcNAc-[(1->4)-beta-D-GlcA-(1->4)-alpha-D-GlcNAc](n)-(1->4)-beta-D-GlcA-(1->3)-beta-D-Gal-(1->3)-beta-D-Gal-(1->4)-beta-D-Xyl}-L-seryl-[protein] + UDP + H(+) (RHEA:16213)
Cofactors recorded on its proteins: Mn(2+) (9)
Pathways recorded on its proteins:
- Protein modification; protein glycosylation (10)
- Glycan metabolism; heparan sulfate biosynthesis (3)

Swiss-Prot proteins (11 in 6 organisms):
- Bos taurus (Bovine): EXT2 (O77783)
- Caenorhabditis elegans: rib-2 (O01705)
- Danio rerio (Zebrafish) (Brachydanio rerio): ext1a (Q5IGR8), ext1b (Q5IGR7), ext1c (Q5IGR6)
- Drosophila melanogaster (Fruit fly): ttv (Q9V730), sotv (Q9Y169)
- Homo sapiens (Human): EXT2 (Q93063), EXTL1 (Q92935)
- Mus musculus (Mouse): Ext2 (P70428), Extl1 (Q9JKV7)
